MNXR150969: linoleoyl-CoA,[reduced NADPH---hemoprotein reductase]:oxygen oxidoreductase (omega-hydroxylating)

Reaction: (9Z,12Z)-18-hydroxyoctadecadienoyl-CoA + [Oxidized NADPH---hemoprotein reductase] + H2O = [Reduced NADPH---hemoprotein reductase] + O2 + (9Z,12Z)-octadecadienoyl-CoA
Not balanced or not checked.
EC numbers: 1.14.14.129 (long-chain acyl-CoA omega-monooxygenase)

The same reaction in each source database:
- KEGG R11000 (linoleoyl-CoA,[reduced NADPH---hemoprotein reductase]:oxygen oxidoreductase (omega-hydroxylating)): Linoleoyl-CoA + [Reduced NADPH---hemoprotein reductase] + Oxygen <=> 18-Hydroxylinoleoyl-CoA + [Oxidized NADPH---hemoprotein reductase] + H2O
